sodium arsenite (part 48 of 66)
Homo sapiens, Comparative Toxicogenomics Database, MeSH C017947

- [sodium arsenite results in increased abundance of Arsenic] which results in increased expression of UNKL mRNA (PMID 39836092)
- sodium arsenite inhibits the reaction [UPF1 protein binds to Ribonucleotides] (PMID 30528433)
- [sodium arsenite results in increased abundance of Arsenic] which results in increased expression of UQCR10 mRNA (PMID 39836092)
- sodium arsenite results in decreased expression of and affects the splicing of UQCRC1 mRNA (PMID 25879800)
- [[sodium arsenite results in increased abundance of Arsenic] co-treated with [manganese chloride results in increased abundance of Manganese]] results in decreased expression of UQCRC1 mRNA (PMID 39836092)
- [sodium arsenite results in increased abundance of Arsenic] which results in decreased expression of UQCRC1 mRNA (PMID 39836092)
- [sodium arsenite results in increased abundance of Arsenic] which results in increased expression of UQCRC2 mRNA (PMID 39836092)
- [sodium arsenite results in increased abundance of Arsenic] which results in increased expression of UQCRQ mRNA (PMID 39836092)
- [sodium arsenite results in increased abundance of Arsenic] which results in decreased expression of UROD mRNA (PMID 39836092)
- [[sodium arsenite results in increased abundance of Arsenic] co-treated with [manganese chloride results in increased abundance of Manganese]] results in decreased expression of UROS mRNA (PMID 39836092)
- [sodium arsenite results in increased abundance of Arsenic] which results in decreased expression of UROS mRNA (PMID 39836092)
- [[sodium arsenite results in increased abundance of Arsenic] co-treated with [manganese chloride results in increased abundance of Manganese]] results in increased expression of USE1 mRNA (PMID 39836092)
- sodium arsenite inhibits the reaction [USP10 protein binds to Ribonucleotides] (PMID 30528433)
- sodium arsenite results in decreased expression of and results in decreased activity of USP10 protein (PMID 30528433)
- [[sodium arsenite results in increased abundance of Arsenic] which co-treated with Benzo(a)pyrene] results in increased expression of USP10 protein (PMID 32802178)
- [[sodium arsenite results in increased abundance of Arsenic] co-treated with [manganese chloride results in increased abundance of Manganese]] results in increased expression of USP14 mRNA (PMID 39836092)
- [sodium arsenite co-treated with Tretinoin] results in increased expression of USP15 protein (PMID 39571964)
- [[sodium arsenite results in increased abundance of Arsenic] which co-treated with Benzo(a)pyrene] results in increased expression of USP18 protein (PMID 32802178)
- [[sodium arsenite results in increased abundance of Arsenic] co-treated with [manganese chloride results in increased abundance of Manganese]] results in decreased expression of USP24 mRNA (PMID 39836092)
- [sodium arsenite results in increased abundance of Arsenic] which results in decreased expression of USP24 mRNA (PMID 39836092)
- [sodium arsenite results in increased abundance of Arsenic] which results in decreased expression of USP25 mRNA (PMID 39836092)
- [[sodium arsenite results in increased abundance of Arsenic] co-treated with [manganese chloride results in increased abundance of Manganese]] results in decreased expression of USP34 mRNA (PMID 39836092)
- [sodium arsenite results in increased abundance of Arsenic] which results in decreased expression of USP34 mRNA (PMID 39836092)
- [[sodium arsenite results in increased abundance of Arsenic] co-treated with [manganese chloride results in increased abundance of Manganese]] results in increased expression of USP38 mRNA (PMID 39836092)
- [sodium arsenite results in increased abundance of Arsenic] which results in increased expression of USP46 mRNA (PMID 39836092)
- benzyloxycarbonylleucyl-leucyl-leucine aldehyde inhibits the reaction [Sirolimus inhibits the reaction [[[sodium arsenite results in increased abundance of Arsenic] which co-treated with Benzo(a)pyrene] results in increased expression of USP7 protein]] (PMID 32802178)
- benzyloxycarbonylleucyl-leucyl-leucine aldehyde inhibits the reaction [Wortmannin inhibits the reaction [[[sodium arsenite results in increased abundance of Arsenic] which co-treated with Benzo(a)pyrene] results in increased expression of USP7 protein]] (PMID 32802178)
- Sirolimus inhibits the reaction [[[sodium arsenite results in increased abundance of Arsenic] which co-treated with Benzo(a)pyrene] results in increased expression of USP7 protein] (PMID 32802178)
- [[sodium arsenite results in increased abundance of Arsenic] which co-treated with Benzo(a)pyrene] results in increased expression of USP7 protein (PMID 32802178)
- Wortmannin inhibits the reaction [[[sodium arsenite results in increased abundance of Arsenic] which co-treated with Benzo(a)pyrene] results in increased expression of USP7 protein] (PMID 32802178)
- [sodium arsenite results in increased abundance of Arsenic] which results in decreased expression of USP9X mRNA (PMID 39836092)
- [[sodium arsenite results in increased abundance of Arsenic] co-treated with [manganese chloride results in increased abundance of Manganese]] results in increased expression of USPL1 mRNA (PMID 39836092)
- sodium arsenite results in decreased expression of and affects the splicing of UST mRNA (PMID 25879800)
- [[sodium arsenite results in increased abundance of Arsenic] co-treated with [manganese chloride results in increased abundance of Manganese]] results in increased expression of UTP11 mRNA (PMID 39836092)
- [sodium arsenite results in increased abundance of Arsenic] which results in increased expression of UTP11 mRNA (PMID 39836092)
- [[sodium arsenite results in increased abundance of Arsenic] co-treated with [manganese chloride results in increased abundance of Manganese]] results in increased expression of UTP14A mRNA (PMID 39836092)
- [sodium arsenite results in increased abundance of Arsenic] which results in increased expression of UTP14A mRNA (PMID 39836092)
- [[sodium arsenite results in increased abundance of Arsenic] co-treated with [manganese chloride results in increased abundance of Manganese]] results in increased expression of UTP15 mRNA (PMID 39836092)
- [sodium arsenite results in increased abundance of Arsenic] which results in increased expression of UTP15 mRNA (PMID 39836092)
- [[sodium arsenite results in increased abundance of Arsenic] co-treated with [manganese chloride results in increased abundance of Manganese]] results in increased expression of UTP20 mRNA (PMID 39836092)
- [sodium arsenite results in increased abundance of Arsenic] which results in increased expression of UTP20 mRNA (PMID 39836092)
- [[sodium arsenite results in increased abundance of Arsenic] co-treated with [manganese chloride results in increased abundance of Manganese]] results in increased expression of UTP25 mRNA (PMID 39836092)
- [[sodium arsenite results in increased abundance of Arsenic] co-treated with [manganese chloride results in increased abundance of Manganese]] results in increased expression of UTP3 mRNA (PMID 39836092)
- [sodium arsenite results in increased abundance of Arsenic] which results in increased expression of UTP3 mRNA (PMID 39836092)
- [[sodium arsenite results in increased abundance of Arsenic] co-treated with [manganese chloride results in increased abundance of Manganese]] results in increased expression of UTP6 mRNA (PMID 39836092)
- [sodium arsenite results in increased abundance of Arsenic] which results in increased expression of UTP6 mRNA (PMID 39836092)
- [[sodium arsenite results in increased abundance of Arsenic] co-treated with [manganese chloride results in increased abundance of Manganese]] results in decreased expression of UTRN mRNA (PMID 39836092)
- [sodium arsenite results in increased abundance of Arsenic] which results in decreased expression of UTRN mRNA (PMID 39836092)
- [[sodium arsenite results in increased abundance of Arsenic] co-treated with [manganese chloride results in increased abundance of Manganese]] results in increased expression of UVRAG mRNA (PMID 39836092)
- [[sodium arsenite results in increased abundance of Arsenic] co-treated with [manganese chloride results in increased abundance of Manganese]] results in decreased expression of VAMP1 mRNA (PMID 39836092)
- [sodium arsenite co-treated with Tretinoin] results in increased expression of VAMP2 protein (PMID 39571964)
- [sodium arsenite results in increased abundance of Arsenic] which results in increased expression of VAMP4 mRNA (PMID 39836092)
- [[sodium arsenite results in increased abundance of Arsenic] co-treated with [manganese chloride results in increased abundance of Manganese]] results in increased expression of VANGL2 mRNA (PMID 39836092)
- [sodium arsenite results in increased abundance of Arsenic] which results in increased expression of VANGL2 mRNA (PMID 39836092)
- sodium arsenite promotes the reaction [lead acetate results in decreased expression of VAPA protein] (PMID 38072110)
- sodium arsenite promotes the reaction [VAPB protein binds to Ribonucleotides] (PMID 30528433)
- [[sodium arsenite results in increased abundance of Arsenic] co-treated with [manganese chloride results in increased abundance of Manganese]] results in decreased expression of VAPB mRNA (PMID 39836092)
- [sodium arsenite results in increased abundance of Arsenic] which results in decreased expression of VAPB mRNA (PMID 39836092)
- [[sodium arsenite results in increased abundance of Arsenic] co-treated with [manganese chloride results in increased abundance of Manganese]] results in decreased expression of VASH1 mRNA (PMID 39836092)
- [sodium arsenite results in increased abundance of Arsenic] which results in decreased expression of VASH1 mRNA (PMID 39836092)
- [[sodium arsenite results in increased abundance of Arsenic] co-treated with [manganese chloride results in increased abundance of Manganese]] results in increased expression of VAV1 mRNA (PMID 39836092)
- [sodium arsenite results in increased abundance of Arsenic] which results in increased expression of VAX2 mRNA (PMID 39836092)
- [sodium arsenite results in increased abundance of Arsenic] which results in increased expression of VBP1 mRNA (PMID 39836092)
- [sodium arsenite results in increased abundance of Arsenic] which results in increased expression of VDR mRNA (PMID 36504884, 39836092)
- 2-(4-morpholinyl)-8-phenyl-4H-1-benzopyran-4-one inhibits the reaction [sodium arsenite results in increased expression of VEGFA mRNA] (PMID 22859221)
- 2-(4-morpholinyl)-8-phenyl-4H-1-benzopyran-4-one inhibits the reaction [sodium arsenite results in increased expression of VEGFA protein] (PMID 22859221, 23968725)
- 4-(4-fluorophenyl)-2-(4-hydroxyphenyl)-5-(4-pyridyl)imidazole inhibits the reaction [sodium arsenite results in increased expression of VEGFA mRNA] (PMID 12482858)
- acetovanillone inhibits the reaction [sodium arsenite results in increased expression of VEGFA protein] (PMID 39201564)
- Acetylcysteine inhibits the reaction [sodium arsenite results in increased expression of VEGFA mRNA] (PMID 11641398, 15788408)
- Acetylcysteine inhibits the reaction [sodium arsenite results in increased secretion of VEGFA protein] (PMID 19622383)
- AKT activator SC79 inhibits the reaction [Lapatinib inhibits the reaction [sodium arsenite results in increased expression of VEGFA protein]] (PMID 32890875)
- bisindolylmaleimide I inhibits the reaction [[Ethanol co-treated with sodium arsenite] results in increased expression of VEGFA mRNA] (PMID 18210215)
- Buthionine Sulfoximine promotes the reaction [sodium arsenite results in increased expression of VEGFA mRNA] (PMID 11641398)
- Cycloheximide inhibits the reaction [sodium arsenite results in increased expression of VEGFA mRNA] (PMID 11641398)
- Dactinomycin inhibits the reaction [sodium arsenite results in increased expression of VEGFA mRNA] (PMID 11641398)
- Decitabine inhibits the reaction [sodium arsenite results in increased expression of VEGFA mRNA] (PMID 21167264)
- Decitabine inhibits the reaction [sodium arsenite results in increased expression of VEGFA protein] (PMID 21167264)
- [Ethanol co-treated with sodium arsenite] results in increased expression of VEGFA mRNA (PMID 18182400)
- Glutathione inhibits the reaction [sodium arsenite results in increased expression of VEGFA mRNA] (PMID 11641398)
- Go 6976 inhibits the reaction [[Ethanol co-treated with sodium arsenite] results in increased expression of VEGFA mRNA] (PMID 18210215)
- Lapatinib inhibits the reaction [sodium arsenite results in increased expression of VEGFA protein] (PMID 32890875)
- Matrines inhibits the reaction [sodium arsenite results in increased expression of VEGFA protein] (PMID 39201564)
- pyrazolanthrone inhibits the reaction [sodium arsenite results in increased expression of VEGFA protein] (PMID 23968725)
- SB 203580 inhibits the reaction [Lapatinib inhibits the reaction [sodium arsenite results in increased expression of VEGFA protein]] (PMID 32890875)
- SB 203580 inhibits the reaction [sodium arsenite results in increased expression of VEGFA mRNA] (PMID 12482858)
- SB 203580 inhibits the reaction [sodium arsenite results in increased expression of VEGFA protein] (PMID 23968725)
- [[sodium arsenite results in increased abundance of Arsenic] co-treated with [manganese chloride results in increased abundance of Manganese]] results in increased expression of VEGFA mRNA (PMID 39836092)
- [sodium arsenite results in increased abundance of Arsenic] which results in increased expression of VEGFA mRNA (PMID 39836092)
- U 0126 inhibits the reaction [sodium arsenite results in increased expression of VEGFA mRNA] (PMID 21167264)
- U 0126 inhibits the reaction [sodium arsenite results in increased expression of VEGFA protein] (PMID 21167264, 23968725)
- Wortmannin inhibits the reaction [sodium arsenite results in increased expression of VEGFA protein] (PMID 23968725)
- [[sodium arsenite results in increased abundance of Arsenic] co-treated with [manganese chloride results in increased abundance of Manganese]] results in increased expression of VEGFB mRNA (PMID 39836092)
- [sodium arsenite results in increased abundance of Arsenic] which results in increased expression of VEGFB mRNA (PMID 39836092)
- [[sodium arsenite results in increased abundance of Arsenic] co-treated with [manganese chloride results in increased abundance of Manganese]] results in increased expression of VEGFC mRNA (PMID 39836092)
- [sodium arsenite results in increased abundance of Arsenic] which results in increased expression of VEGFC mRNA (PMID 39836092)
- [sodium arsenite co-treated with lead acetate] results in increased expression of VGF protein (PMID 38072110)
- [sodium arsenite co-treated with Tretinoin] results in increased expression of VGF protein (PMID 39571964)
- [[sodium arsenite results in increased abundance of Arsenic] co-treated with [manganese chloride results in increased abundance of Manganese]] results in increased expression of VGLL4 mRNA (PMID 39836092)
- [sodium arsenite results in increased abundance of Arsenic] which results in increased expression of VGLL4 mRNA (PMID 39836092)
- Vitamin K 3 inhibits the reaction [sodium arsenite results in decreased degradation of VHL mRNA] (PMID 24106086)
- 2,2',4,4'-tetrabromodiphenyl ether promotes the reaction [[sodium arsenite results in increased abundance of Arsenic] which results in increased expression of VIM mRNA] (PMID 39922519)
- 2-(4-morpholinyl)-8-phenyl-4H-1-benzopyran-4-one inhibits the reaction [[sodium arsenite results in increased abundance of Arsenic] which results in increased expression of VIM mRNA] (PMID 39818140)
- 2-(4-morpholinyl)-8-phenyl-4H-1-benzopyran-4-one inhibits the reaction [[sodium arsenite results in increased abundance of Arsenic] which results in increased expression of VIM protein] (PMID 33396024, 39818140)
- 4,6-dimorpholino-N-(4-nitrophenyl)-1,3,5-triazin-2-amine promotes the reaction [sodium arsenite results in increased expression of VIM protein] (PMID 38977090)
- acetovanillone inhibits the reaction [sodium arsenite results in decreased expression of VIM protein] (PMID 39201564)
- bafilomycin A1 promotes the reaction [[sodium arsenite results in increased abundance of Arsenic] which results in increased expression of VIM protein] (PMID 32645460)
- [Benzo(a)pyrene co-treated with sodium arsenite] results in increased expression of VIM mRNA (PMID 38602648)
- Calcitriol inhibits the reaction [sodium arsenite results in increased expression of VIM protein] (PMID 37968493)
- Deoxyglucose inhibits the reaction [4,6-dimorpholino-N-(4-nitrophenyl)-1,3,5-triazin-2-amine promotes the reaction [sodium arsenite results in increased expression of VIM protein]] (PMID 38977090)
- Deoxyglucose inhibits the reaction [roxadustat promotes the reaction [sodium arsenite results in increased expression of VIM protein]] (PMID 38977090)
- Deoxyglucose inhibits the reaction [sodium arsenite results in increased expression of VIM protein] (PMID 38977090)
- epigallocatechin gallate inhibits the reaction [sodium arsenite results in increased expression of VIM mRNA] (PMID 38146662)
- epigallocatechin gallate inhibits the reaction [sodium arsenite results in increased expression of VIM protein] (PMID 38146662)
- [Genistein co-treated with Lapatinib] inhibits the reaction [[sodium arsenite results in increased abundance of Arsenic] which results in increased expression of VIM protein] (PMID 33396024)
- Genistein inhibits the reaction [[sodium arsenite results in increased abundance of Arsenic] which results in increased expression of VIM mRNA] (PMID 33396024)
- Genistein inhibits the reaction [[sodium arsenite results in increased abundance of Arsenic] which results in increased expression of VIM protein] (PMID 33396024)
- Lapatinib inhibits the reaction [[sodium arsenite results in increased abundance of Arsenic] which results in increased expression of VIM mRNA] (PMID 33396024)
- Lapatinib inhibits the reaction [[sodium arsenite results in increased abundance of Arsenic] which results in increased expression of VIM protein] (PMID 33396024)
- Lapatinib inhibits the reaction [sodium arsenite results in increased expression of VIM protein] (PMID 32890875)
- Matrines inhibits the reaction [sodium arsenite results in decreased expression of VIM protein] (PMID 39201564)
- pyrazolanthrone inhibits the reaction [[sodium arsenite results in increased abundance of Arsenic] which results in increased expression of VIM mRNA] (PMID 33396024)
- pyrazolanthrone inhibits the reaction [[sodium arsenite results in increased abundance of Arsenic] which results in increased expression of VIM protein] (PMID 33396024)
- reparixin inhibits the reaction [[sodium arsenite results in increased abundance of Arsenic] which results in increased expression of VIM protein] (PMID 33396024)
- roxadustat promotes the reaction [sodium arsenite results in increased expression of VIM protein] (PMID 38977090)
- RTKI cpd inhibits the reaction [sodium arsenite results in increased expression of VIM protein] (PMID 35850069)
- S-Adenosylmethionine inhibits the reaction [sodium arsenite results in decreased expression of VIM protein] (PMID 37682722)
- SB 203580 inhibits the reaction [[sodium arsenite results in increased abundance of Arsenic] which results in increased expression of VIM mRNA] (PMID 33396024)
- SB 203580 inhibits the reaction [[sodium arsenite results in increased abundance of Arsenic] which results in increased expression of VIM protein] (PMID 33396024)
- Sirolimus inhibits the reaction [sodium arsenite results in increased expression of VIM protein] (PMID 28888487)
- [sodium arsenite co-treated with and results in increased abundance of Arsenic] promotes the reaction [2,2',4,4'-tetrabromodiphenyl ether results in increased expression of VIM mRNA] (PMID 39922519)
- [sodium arsenite co-treated with Cadmium Chloride co-treated with chromic oxide co-treated with chromous chloride co-treated with lead acetate] results in decreased expression of VIM mRNA (PMID 12634122)
- [sodium arsenite co-treated with Tretinoin] results in increased expression of VIM protein (PMID 39571964)
- [sodium arsenite results in increased abundance of Arsenic] which results in increased expression of VIM mRNA (PMID 33396024, 39818140, 39922519)
- [sodium arsenite results in increased abundance of Arsenic] which results in increased expression of VIM protein (PMID 32645460, 33396024, 39818140)
- [sodium arsenite results in increased abundance of arsenite] which results in increased expression of VIM protein (PMID 24004609)
- stattic inhibits the reaction [[sodium arsenite results in increased abundance of Arsenic] which results in increased expression of VIM mRNA] (PMID 33396024)
- stattic inhibits the reaction [[sodium arsenite results in increased abundance of Arsenic] which results in increased expression of VIM protein] (PMID 33396024)
- U 0126 inhibits the reaction [[sodium arsenite results in increased abundance of Arsenic] which results in increased expression of VIM mRNA] (PMID 33396024)
- U 0126 inhibits the reaction [[sodium arsenite results in increased abundance of Arsenic] which results in increased expression of VIM protein] (PMID 33396024)
- WZB117 inhibits the reaction [4,6-dimorpholino-N-(4-nitrophenyl)-1,3,5-triazin-2-amine promotes the reaction [sodium arsenite results in increased expression of VIM protein]] (PMID 38977090)
- WZB117 inhibits the reaction [roxadustat promotes the reaction [sodium arsenite results in increased expression of VIM protein]] (PMID 38977090)
- WZB117 inhibits the reaction [sodium arsenite results in increased expression of VIM protein] (PMID 38977090)
- [sodium arsenite results in increased abundance of Arsenic] which results in increased expression of VIPAS39 mRNA (PMID 39836092)
- [[sodium arsenite results in increased abundance of Arsenic] co-treated with [manganese chloride results in increased abundance of Manganese]] results in decreased expression of VKORC1 mRNA (PMID 39836092)
- [sodium arsenite results in increased abundance of Arsenic] which results in decreased expression of VKORC1 mRNA (PMID 39836092)
- [[sodium arsenite results in increased abundance of Arsenic] co-treated with [manganese chloride results in increased abundance of Manganese]] results in decreased expression of VLDLR mRNA (PMID 39836092)
- [sodium arsenite results in increased abundance of Arsenic] which results in decreased expression of VLDLR mRNA (PMID 39836092)
- [sodium arsenite results in increased abundance of Arsenic] which results in increased expression of VPS11 mRNA (PMID 39836092)
- [[sodium arsenite results in increased abundance of Arsenic] co-treated with [manganese chloride results in increased abundance of Manganese]] results in decreased expression of VPS13B mRNA (PMID 39836092)
- [sodium arsenite results in increased abundance of Arsenic] which results in decreased expression of VPS13B mRNA (PMID 39836092)
- [sodium arsenite results in increased abundance of Arsenic] which results in decreased expression of VPS13C mRNA (PMID 39836092)
- [sodium arsenite co-treated with Tretinoin] results in decreased expression of VPS26B protein (PMID 39571964)
- [[sodium arsenite results in increased abundance of Arsenic] co-treated with [manganese chloride results in increased abundance of Manganese]] results in decreased expression of VPS26B mRNA (PMID 39836092)
- [sodium arsenite results in increased abundance of Arsenic] which results in decreased expression of VPS26B mRNA (PMID 39836092)
- [sodium arsenite results in increased abundance of Arsenic] which results in decreased expression of VPS33B mRNA (PMID 39836092)
- [[sodium arsenite results in increased abundance of Arsenic] co-treated with [manganese chloride results in increased abundance of Manganese]] results in increased expression of VPS37B mRNA (PMID 39836092)
- [sodium arsenite co-treated with Tretinoin] results in increased expression of VPS37C protein (PMID 39571964)
- [sodium arsenite co-treated with Tretinoin] results in decreased expression of VPS72 protein (PMID 39571964)
- [sodium arsenite results in increased abundance of Arsenic] which results in increased expression of VRK2 mRNA (PMID 39836092)
- [[sodium arsenite results in increased abundance of Arsenic] co-treated with [manganese chloride results in increased abundance of Manganese]] results in decreased expression of VWDE mRNA (PMID 39836092)
- [sodium arsenite results in increased abundance of Arsenic] which results in decreased expression of VWDE mRNA (PMID 39836092)
- [[sodium arsenite results in increased abundance of Arsenic] co-treated with [manganese chloride results in increased abundance of Manganese]] results in decreased expression of WASF3 mRNA (PMID 39836092)
- [sodium arsenite results in increased abundance of Arsenic] which results in increased expression of WASHC2A mRNA (PMID 39836092)
- [sodium arsenite results in increased abundance of Arsenic] which results in increased expression of WASL mRNA (PMID 39836092)
- [sodium arsenite results in increased abundance of Arsenic] which results in increased expression of WBP11 mRNA (PMID 39836092)
- [[sodium arsenite results in increased abundance of Arsenic] co-treated with [manganese chloride results in increased abundance of Manganese]] results in decreased expression of WBP1L mRNA (PMID 39836092)
- [sodium arsenite results in increased abundance of Arsenic] which results in increased expression of WBP2 mRNA (PMID 39836092)
- [[sodium arsenite results in increased abundance of Arsenic] co-treated with [manganese chloride results in increased abundance of Manganese]] results in decreased expression of WBP4 mRNA (PMID 39836092)
- [sodium arsenite results in increased abundance of Arsenic] which results in decreased expression of WBP4 mRNA (PMID 39836092)
- [[sodium arsenite results in increased abundance of Arsenic] co-treated with [manganese chloride results in increased abundance of Manganese]] results in increased expression of WDCP mRNA (PMID 39836092)
- [sodium arsenite results in increased abundance of Arsenic] which results in decreased expression of WDPCP mRNA (PMID 39836092)
- [[sodium arsenite results in increased abundance of Arsenic] co-treated with [manganese chloride results in increased abundance of Manganese]] results in increased expression of WDR12 mRNA (PMID 39836092)
- [sodium arsenite results in increased abundance of Arsenic] which results in increased expression of WDR12 mRNA (PMID 39836092)
- [sodium arsenite results in increased abundance of Arsenic] which results in decreased expression of WDR17 mRNA (PMID 39836092)
- [[sodium arsenite results in increased abundance of Arsenic] co-treated with [manganese chloride results in increased abundance of Manganese]] results in increased expression of WDR3 mRNA (PMID 39836092)
- [sodium arsenite results in increased abundance of Arsenic] which results in increased expression of WDR3 mRNA (PMID 39836092)
- [[sodium arsenite results in increased abundance of Arsenic] co-treated with [manganese chloride results in increased abundance of Manganese]] results in increased expression of WDR36 mRNA (PMID 39836092)
- [sodium arsenite results in increased abundance of Arsenic] which results in increased expression of WDR36 mRNA (PMID 39836092)
- [[sodium arsenite results in increased abundance of Arsenic] co-treated with [manganese chloride results in increased abundance of Manganese]] results in decreased expression of WDR41 mRNA (PMID 39836092)
- [[sodium arsenite results in increased abundance of Arsenic] co-treated with [manganese chloride results in increased abundance of Manganese]] results in decreased expression of WDR54 mRNA (PMID 39836092)
- [sodium arsenite results in increased abundance of Arsenic] which results in decreased expression of WDR54 mRNA (PMID 39836092)
- [[sodium arsenite results in increased abundance of Arsenic] co-treated with [manganese chloride results in increased abundance of Manganese]] results in decreased expression of WDR6 mRNA (PMID 39836092)
- [sodium arsenite results in increased abundance of Arsenic] which results in increased expression of WDR75 mRNA (PMID 39836092)
- [[sodium arsenite results in increased abundance of Arsenic] co-treated with [manganese chloride results in increased abundance of Manganese]] results in increased expression of WDR89 mRNA (PMID 39836092)
- [[sodium arsenite results in increased abundance of Arsenic] co-treated with [manganese chloride results in increased abundance of Manganese]] results in decreased expression of WDR90 mRNA (PMID 39836092)
- [sodium arsenite results in increased abundance of Arsenic] which results in decreased expression of WDR90 mRNA (PMID 39836092)
- [sodium arsenite results in increased abundance of Arsenic] which results in decreased expression of WDTC1 mRNA (PMID 39836092)
- [[sodium arsenite results in increased abundance of Arsenic] co-treated with [manganese chloride results in increased abundance of Manganese]] results in increased expression of WFIKKN1 mRNA (PMID 39836092)
- [sodium arsenite results in increased abundance of Arsenic] which results in decreased expression of WFIKKN1 mRNA (PMID 39836092)
- [sodium arsenite results in increased abundance of Arsenic] which results in decreased expression of WHR1 mRNA (PMID 39836092)
- [[sodium arsenite results in increased abundance of Arsenic] co-treated with [manganese chloride results in increased abundance of Manganese]] results in increased expression of WIPI1 mRNA (PMID 39836092)
- [sodium arsenite results in increased abundance of Arsenic] which results in decreased expression of WIPI2 mRNA (PMID 39836092)
- [[sodium arsenite results in increased abundance of Arsenic] co-treated with [manganese chloride results in increased abundance of Manganese]] results in decreased expression of WLS mRNA (PMID 39836092)
- [sodium arsenite results in increased abundance of Arsenic] which results in decreased expression of WNK1 mRNA (PMID 39836092)
